Pathway: ubiquinone biosynthesis
Organism: Aspergillus terreus (strain NIH 2624 / FGSC A1156)

Class: Cofactor biosynthesis

Member: Ubiquinone biosynthesis protein coq4, mitochondrial, gene coq4, UniProt Q0CC00, EC 4.1.1.130
  a 4-hydroxy-3-methoxy-5-(all-trans-polyprenyl)benzoate + H(+) = a 2-methoxy-6-(all-trans-polyprenyl)phenol + CO2 [RHEA:81179]
  Cofactors: Zn(2+)
  Location: Mitochondrion inner membrane; Peripheral membrane protein; Matrix side
  Evidence for the pathway: by sequence model
